Organism: Sphingobacterium spiritivorum (Flavobacterium spiritivorum)

Member: Serine palmitoyltransferase, gene spt, UniProt A7BFV7, EC 2.3.1.50
  L-serine + hexadecanoyl-CoA + H(+) => 3-oxosphinganine + CO2 + CoA [RHEA:14761] PMID:17557831
  Cofactors: pyridoxal 5'-phosphate
  Location: Cytoplasm
  Evidence for the pathway: curator inference (PMID:17557831)

Pathway: sphingolipid metabolism (lipid metabolism) in Sphingobacterium spiritivorum (Flavobacterium spiritivorum).
